Anaerobic biosynthesis of adenosylcobyric acid from uroporphyrinogen III
Biosynthesis of the modified tetrapyrroles—the pigments of life. Donald A. Bryant, et al. J Biol Chem. 2020 May 15;295(20):6888-6925. PMC7242693, Figure 6

The anaerobic biosynthesis of adenosylcobyric acid from uroporphyrinogen III. The aerobic pathway starts with the synthesis of sirohydrochlorin, which is sometimes also referred to as Factor II. Metal insertion at this stage generates cobalt-sirohydrochlorin, which then undergoes a further methylation at C20 to give cobalt-factor III. Ring contraction is mediated by CbiH, which forms a δ-lactone in the generation of cobalt-precorrin-4. Further methylations coupled with lactone ring opening and rearrangement give rise to cobyrinic acid. Amidations together with adenosylation ultimately give rise to the formation of adenosylcobyric acid. The shaded box surrounding uroporphyrinogen III coordinates with other pathway figures and the summary in .
